A lipid-related gene of Macaca mulatta (LIPID MAPS Proteome Database).

KEGG pathways: Arachidonic acid metabolism; Chemical carcinogenesis; Leishmaniasis; Metabolic pathways; MicroRNAs in cancer; NF-kappa B signaling pathway; Ovarian steroidogenesis; Oxytocin signaling pathway; Pathways in cancer; Retrograde endocannabinoid signaling; Serotonergic synapse; Small cell lung cancer; TNF signaling pathway; VEGF signaling pathway
GO function: heme binding (IEA); peroxidase activity (IEA); prostaglandin-endoperoxide synthase activity (IEA)
GO process: brown fat cell differentiation (IEA); cellular response to hypoxia (IEA); cyclooxygenase pathway (IEA); inflammatory response (IEA); positive regulation of brown fat cell differentiation (IEA); positive regulation of fever generation (IEA); regulation of blood pressure (IEA); regulation of cell proliferation (IEA); response to oxidative stress (IEA)
GO component: cytoplasm (IEA); neuron projection (IEA)
Domains: Epidermal growth factor-like domain; Haem peroxidase, animal; Haem_peroxidase; Prostaglandin G/H synthase 2

Name of this entry: PTGS2, prostaglandin-endoperoxide synthase 2 (prostaglandin G/H synthase and cyclooxygenase) (Macaca mulatta).